MNXR112788: (S)-cyanohydrin lyase (cyanide forming)

Reaction: cyanide + an aldehyde = (S)-Hydroxynitrile
Not balanced or not checked.
Compounds:
- cyanide (MNXM1107738; chebi:17514), CN, charge -1, SMILES [C-]#N
- an aldehyde (MNXM277; chebi:17478), CHO*, charge 0, SMILES [*]C=O
- (S)-Hydroxynitrile (MNXM728223; keggC:C18797), C2HNO*2, charge 0, SMILES [*]C([*])(O)C#N
EC numbers: 4.1.2.47 ((S)-hydroxynitrile lyase)

The same reaction in each source database:
- KEGG R09359 ((S)-cyanohydrin lyase (cyanide forming)): (S)-Hydroxynitrile <=> Cyanide ion + Aldehyde
